Organism: Homo sapiens
Source: KEGG-PC, pathway

Members (29):
- ABAT, ACAA2, ACAD8, ACADM, ACADS, ACADSB, ACAT1, ALDH3A2, ALDH6A1, AOX1, AUH, BCAT2, DBT, DLD, E9PCR7, E9PF18, ECHS1, HIBADH, HIBCH, HMGCL, HSD17B10, IL4I1, IVD, MCCC2, MCEE, MMUT, OXCT2, PCCA, Q59EI3

Category: Valine, leucine and isoleucine degradation